Reaction: 9,10-EOT <=> 10-OPDA
KEGG reaction R07866

[Equation]
9,10-EOT <=> 10-OPDA

[Compounds]
  9,10-EOT (C16324, C18H28O3)
  10-OPDA (C16325, C18H28O3)

[Substrate-product pairs]
  9,10-EOT / 10-OPDA (RC00922)

[Pathways]
  alpha-Linolenic acid metabolism (map00592)
  Biosynthesis of secondary metabolites (map01110)

[Comment]
  non-enzymatic
